acetyl-CoA synthetase

Organism: Saccharomyces cerevisiae S288C

Reactions catalysed:
Acetyl-CoA + Adenosine monophosphate <=> Coenzyme A + Acetyl adenylate
Acetyl adenylate + Pyrophosphate <=> Acetic acid + Adenosine triphosphate

Subunits:
acetate--CoA ligase 1 (ACS1, UniProt Q01574), EC 6.2.1.1. Catalyzes the production of acetyl-CoA. Provides the acetyl-CoA source for histone acetylation in the nucleus. "Aerobic" isozyme of acetyl-coenzyme A synthetase, which supports growth on nonfermentable carbon sources such as glycerol and ethanol. May be required for assimilation of ethanol and acetate.
acetate--CoA ligase ACS2  (ACS2, UniProt P52910), EC 6.2.1.1. Catalyzes the production of acetyl-CoA. Provides the acetyl-CoA source for histone acetylation in the nucleus. "Anaerobic" isozyme of acetyl-coenzyme A synthetase, which is required for growth on fermentable carbon sources such as glucose. May be involved in the PDH (pyruvate dehydrogenase complex) bypass.